Organism: Bos taurus
Type: enzyme
General function: Involved in calcium ion binding
Specific function: Regulatory subunit of Kv4/D (Shal)-type voltage-gated rapidly inactivating A-type potassium channels, such as KCND2/Kv4.2 and KCND3/Kv4.3. Modulates channel expression at the cell membrane, gating characteristics, inactivation kinetics and rate of recovery from inactivation in a calcium-dependent and isoform-specific manner.; FUNCTION: May play a role in the regulation of PSEN2 proteolytic processing and apoptosis. Together with PSEN2 involved in modulation of amyloid-beta formation (By similarity).; FUNCTION: Calcium-dependent transcriptional repressor that binds to the DRE element of genes including PDYN and FOS. Affinity for DNA is reduced upon binding to calcium and enhanced by binding to magnesium. Seems to be involved in nociception (By similarity).

Associated metabolites
Calcium; Potassium

Protein: Calsenilin (gene KCNIP3, UniProt Q17QD9, BMDBP02627)